MNXR113138: 4,4'-diaponeurosporen-4-al,AH2:oxygen 4-oxidoreductase

Reaction: Reduced acceptor + 4,4'-diaponeurosporenal + O2 = 4,4'-diaponeurosporenoate + Acceptor + H2O
Not balanced or not checked.
EC numbers: 1.14.99.44 (diapolycopene oxygenase)

The same reaction in each source database:
- KEGG R09728 (4,4'-diaponeurosporen-4-al,AH2:oxygen 4-oxidoreductase): 4,4'-Diaponeurosporen-4-al + Reduced acceptor + Oxygen <=> 4,4'-Diaponeurosporenic acid + Acceptor + H2O
